MetaCyc pathway: (-)-camphor degradation

11 reactions in ModelSEED biochemistry, ordered through shared intermediates.

1. rxn20743 | R547-RXN.c | H+ + delta2,5-3,4,4-trimethylpimelyl-CoA => 5-hydroxy-3,4,4-trimethyl-delta2-pimelyl-CoA-delta-lactone
2. rxn23341 | (-)-camphor 5-monooxygenase | O2 + 2 H+ + (-)-Camphor + Reduced-Putidaredoxins <=> H2O + (-)-3-exo-hydroxycamphor + Oxidized-Putidaredoxins | EC 1.14.15.1
3. rxn23342 | RXN-13042.c | NAD + (-)-3-exo-hydroxycamphor <=> NADH + H+ + 3,6-diketocamphane | EC 1.1.1.-; dG'0 2.2 +/- 0.4 kcal/mol (eQuilibrator)
4. rxn23343 | RXN-13043.c | NADH + O2 + H+ + 3,6-diketocamphane => H2O + NAD + 5-Oxo-1,2-campholide | EC 1.14.13.-
5. rxn20740 | R544-RXN.c | 5-Oxo-1,2-campholide => H+ + 2-Oxo-delta3-4,5,5-trimethylcyclopentenylacetate
6. rxn20741 | (4,5,5-trimethyl-2-oxocyclopent-3-enyl)acetyl-CoA synthase | ATP + CoA + 2-Oxo-delta3-4,5,5-trimethylcyclopentenylacetate <=> PPi + AMP + 2-Oxo-delta3-4,5,5-trimethylcyclopentenylacetyl-CoA | EC 6.2.1.-, 6.2.1.38; dG'0 -2.8 +/- 0.4 kcal/mol (eQuilibrator)
7. rxn20742 | (2,2,3-trimethyl-5-oxocyclopent-3-enyl)acetyl-CoA 1,5-monooxygenase | NADPH + O2 + H+ + 2-Oxo-delta3-4,5,5-trimethylcyclopentenylacetyl-CoA => H2O + NADP + 5-hydroxy-3,4,4-trimethyl-delta2-pimelyl-CoA-delta-lactone | EC 1.14.13.-, 1.14.13.160
8. rxn23344 | RXN-13045.c | H2O + 3 CoA + delta2,5-3,4,4-trimethylpimelyl-CoA <=> 3 Acetyl-CoA + H+ + Isobutyryl-CoA
9. rxn45420 | unnamed reaction | O2 + 2 H+ + (-)-Camphor + 2 Reduced-Putidaredoxins <=> H2O + (-)-3-exo-hydroxycamphor + 2 Oxidized-Putidaredoxins
10. rxn46544 | unnamed reaction | H2O + 3 CoA + H+ + Acceptor + delta2,5-3,4,4-trimethylpimelyl-CoA <=> 3 Acetyl-CoA + Isobutyryl-CoA + Donor-H2
11. rxn40971 | unnamed reaction | O2 + FMNH2 + 3,6-diketocamphane => H2O + FMN + 5-Oxo-1,2-campholide | EC 1.14.14.155

Classes: Camphor Degradation; Terpenoid Degradation; Secondary Metabolite Degradation; Degradation/Utilization/Assimilation